Organism: Plasmodium falciparum 3D7
Source: Malaria Parasite Metabolic Pathways (MPMP)

Roles in the map and the genes that fill them:
- a-tubulin: PF3D7_0422300 (alpha tubulin 2, transcript expression profile microgametocyte); PF3D7_0903700 (alpha tubulin 1)
- b-tubulin: PF3D7_1008700 (tubulin beta chain); PF3D7_1475700 (tubulin epsilon chain, putative)
- CCDC124: PF3D7_0829100 (coiled-coil domain-containing protein 124, putative)
- Centrin: PF3D7_0107000 (centrin-1); PF3D7_0702900 (centrin, putative); PF3D7_1027700 (centrin-3); PF3D7_1105500 (centrin-4); PF3D7_1446600 (centrin-2)
- Dynactin: PF3D7_0723500 (dynactin subunit 5, putative)
- Dynein: PF3D7_0729800 (dynein light chain, putative); PF3D7_0729900 (dynein heavy chain, putative); PF3D7_0822500 (leucine-rich repeat protein dynein light chain 1); PF3D7_0927500 (dynein light chain, putative); PF3D7_1020300 (cytoplasmic dynein intermediate chain, putative); PF3D7_1023100 (dynein heavy chain, putative); PF3D7_1114000 (dynein light chain Tctex-type, putative); PF3D7_1122900 (dynein heavy chain, putative); PF3D7_1213600 (dynein light chain 1, putative); PF3D7_1357300 (dynein light chain, putative); PF3D7_1426300 (dynein intermediate chain, putative); PF3D7_1465800 (dynein beta chain, putative)
- dynein light chain, putative: PF3D7_1420800
- FOP domain-containing protein, putative: PF3D7_0519700
- g-tubulin: PF3D7_0315300 (conserved Plasmodium protein, unknown function); PF3D7_0803700 (tubulin gamma chain); PF3D7_1229500 (T-complex protein 1 subunit gamma)
- Other gTuRC proteins: PF3D7_0613500 (AP-3 complex subunit beta, putative); PF3D7_1138600 (beta-catenin-like protein 1, putative)
- Pericentrin: PF3D7_1036400 (liver stage antigen 1)
- SPC97 and SPC98: PF3D7_1453400 (gamma-tubulin complex component, putative)
- SPC97 and SPC98 homologues: PF3D7_0303500 (spindle pole body protein, putative); PF3D7_0933500 (gamma-tubulin complex component, putative); PF3D7_1443600 (gamma-tubulin complex component, putative)

Pathway name: Structure of the mitotic centrosome

Category: Genetic Information Processing > Chromosome structure (Mitosis and Chromosome Separation)
